ZraR regulon
Lawsonia intracellularis PHE/MN1-00, RegPrecise 3

Biological process: Zinc homeostasis
Effector: Zinc ion, (Zn2+)
Regulator family: Fis
Regulator locus tag: LI1079
Regulog: ZraR - Desulfovibrionales
Regulator type: Transcription factor
Regulation mode: activator
Size: 3 genes in 2 operons
Method: comparative genomics reconstruction; positions are relative to the first gene's start codon

Regulated operons:
Operon zraS-zraR
  Site: TGTATAAAAAATATACA at -19 (score 5.5)
  zraS (LI1078): Sensor protein of zinc sigma-54-dependent two-component system
  zraR (LI1079): two component, sigma54 specific, transcriptional regulator, Fis family
Operon LI1080
  Site: TGTATGAGTTTTATACA at 13 (score 4.9)
  LI1080: hypothetical protein
